Possible Homo sapiens genes, matched automatically to the figure's text: NLRP3, KL, CASP1, PTMS, FADD, GSDMD

Caption: NLRP3 inflammasome pathway. Two steps are required for NLRP3 inflammasome activation. The first step is priming, which is triggered by microbial molecules or endogenous cytokines and is required to induce the expression of pro-interleukin-1β (IL-1β), pro-IL-18, and NLRP3 via the activation of the transcription factor nuclear factor-κB (NF-κB). The second step is NLRP3 inflammasome activation, which includes canonical and noncanonical activation pathways and is induced by a number of PAMPs and DAMPs. The canonical activation pathway involves stimulation-mediated activation signals such as ion fluxes, lysosome rupture, mitochondrial dysfunction, Golgi apparatus disassembly, metabolic stress, and ER stress. Activation of the inflammasome causes caspase-1 activation, leading to the maturation and release of IL-1β/IL-18 and pyroptosis. The noncanonical activation pathway is mediated by human caspase-4, human caspase-5, and mouse caspase-11, indirectly promoting the production of pro-IL-1β or pro-IL-18. Receptor-interacting protein kinase 1 (RIPK1), FAS-associated death domain protein (FADD), and caspase-8 are involved in this pathway by regulating NF-κB activation, leading to NLRP3 inflammasome activation.
Paper: Regulation of the NLRP3 Inflammasome by Post-Translational Modifications and Small Molecules. Jin Kyung Seok, et al. Front Immunol. 2020;11:618231. PMC7884467, F1
Pathway figure: NLRP3 inflammasome pathway
